An enzyme

This enzyme is Transferred to 3.1.30.1.
EC 3.1.4.21
Class: Hydrolases > Acting on ester bonds > Phosphoric-diester hydrolases

Comment:
  Transferred entry: single-stranded-nucleate endonuclease. Now EC 3.1.30.1, Aspergillus nuclease S1 (EC 3.1.4.21 created 1972, deleted 1978)
